A KEGG ortholog group

Functional classification:
- KEGG Orthology (KO) > Brite Hierarchies > Protein families: genetic information processing > Messenger RNA biogenesis
- Messenger RNA biogenesis > Prokaryotic type > Bacterial mRNA degradation factors > Other RNA degradation factors > Others

The ortholog described above: RNase adapter protein RapZ
KEGG ortholog K06958
Symbol: rapZ

Genes in model organisms:
- Escherichia coli K-12 MG1655: rapZ
- Bacillus subtilis subsp. subtilis 168: yvcJ
- Mycobacterium tuberculosis H37Rv: Rv1421
- Pseudomonas aeruginosa PAO1: PA4465

Cross-references:
- COG: COG1660

References:
- Kalamorz F et al. Feedback control of glucosamine-6-phosphate synthase GlmS expression depends on the small RNA GlmZ and involves the novel protein YhbJ in Escherichia coli. Mol Microbiol 65:1518-33 (2007) doi:10.1111/j.1365-2958.2007.05888.x
